Reaction: 2 L-histidine (MNXM1107769) + L-lysine (MNXM1364268) = H(+) (MNXM1) + His-His-Lys (MNXM744742) + 2 H2O (WATER)
Mass and charge balanced.

The same reaction in each source database:
- BiGG: 2 L-Histidine + L-Lysine = 2 H2O H2O + Histidyl-Histidyl-Lysine
- VMH: 2 Water + Histidyl-Histidyl-Lysine => L-lysine + 2 L-histidine

Names: Metabolism (Formation/Degradation) of HisHisLys

Source identifiers: BiGG HISHISLYSr, VMH HISHISLYSr
MetaNetX MNXR158202
